(22S)-22-hydroxycholestanol (cpd39695) in ModelSEED biochemistry

formula C27H48O2, charge 0; SMILES CC(C)CC[C@H](O)[C@@H](C)[C@H]1CC[C@H]2[C@@H]3CC[C@H]4C[C@@H](O)CC[C@]4(C)[C@H]3CC[C@]12C; InChIKey IPYACDRNRIVGLI-DMUCZSEVSA-N

Synonyms: 6-deoxo-28-norCT; 6-deoxo-28-norcathasterone

MetaCyc CPD-25280; ChEBI 188465

Formed in:
- O2 + cholestanol + reduced [NADPH--hemoprotein reductase] <=> H2O + H+ + (22S)-22-hydroxycholestanol + oxidized [NADPH--hemoprotein reductase] (rxn56804)
- O2 + Reduced flavin + cholestanol <=> H2O + H+ + Flavin + (22S)-22-hydroxycholestanol (rxn59652)
Consumed in:
- O2 + Reduced flavin + (22S)-22-hydroxycholestanol <=> H2O + H+ + Flavin + 6-deoxo-28-norteasterone (rxn59948)